Normetanephrine
Rattus norvegicus, Comparative Toxicogenomics Database, MeSH D009647

Effects on cell and tissue processes:
- [daidzein affects hormone metabolic process] which results in decreased abundance of Normetanephrine, in Plasma (PMID 39954026)
- [Genistein affects hormone metabolic process] which results in decreased abundance of Normetanephrine, in Plasma (PMID 39954026)
